Bicarbonates
organism not stated, Comparative Toxicogenomics Database, MeSH D001639

Effects on cell and tissue processes:
- [Bicarbonates results in increased carbamoylation of beta-N-methylamino-L-alanine] which results in increased excitatory chemical synaptic transmission (PMID 28921378)
